Organism: Homo sapiens
Source: TRRUST v2
Content: regulatory links found by sentence-based text mining and checked by hand

Activated targets (7):
- PDGFA (platelet derived growth factor subunit A): PMID 21183939
- MMP2 (matrix metallopeptidase 2): PMID 21183939
- WNT5A (Wnt family member 5A): PMID 21183939
- EGFR (epidermal growth factor receptor): PMID 21690342
- FGF2 (fibroblast growth factor 2): PMID 21183939, 8756643
- VEGFA (vascular endothelial growth factor A): PMID 21183939
- CCND1 (cyclin D1): PMID 21474578

Repressed targets (3):
- CDKN1B (cyclin dependent kinase inhibitor 1B): PMID 21474578
- DAPK1 (death associated protein kinase 1): PMID 17540169
- THBS2 (thrombospondin 2): PMID 21183939

Transcription factor: HOXB7 (homeobox B7)
